Candidate Homo sapiens genes, from OCR of the figure and alias matching: SLBP, MT-TA, LSM2, LSM4, LSM3, LSM7, LSM6, LSM1, LSM5, A1CF, ADAR, IGF2BP1, XRN1, DCP2

Caption: Pathway enrichments of SHGS. PRPF4, SRSF1, HNRNPM, and DHX9 are keys genes in the RNA metabolic pathway. These genes especially are involved in the preprocessing of capped intron-containing pre-mRNA and regulation of mRNA stability by proteins that bind AU-rich elements. (Image extracted from the Reactome pathway analyzer).
Paper: Integrated PPI- and WGCNA-Retrieval of Hub Gene Signatures Shared Between Barrett's Esophagus and Esophageal Adenocarcinoma. Asma Sindhoo Nangraj, et al. Front Pharmacol. 2020;11:881. PMC7438937, F5
Pathway figure: Pathway enrichments of SHGS
